# NuA4/Tip60-HAT complex A

Organism: Homo sapiens
Source: CORUM
Purification: affinity chromatography technology
Reference: PMID 14966270

The NuA4 histone acetyltransferase (HAT) multisubunit complex is responsible for acetylation of histone H4 and H2A N-terminal tails in yeast. The NuA4/Tip60 HAT complex is highly conserved in eukaryotes playing primary roles in transcription, cellular response to DNA damage, and cell cycle control.

Subunits (15):
- ACTL6A (actin like 6A): Actin-like protein 6A
- BRD8 (bromodomain containing 8): Bromodomain-containing protein 8
- DMAP1 (DNA methyltransferase 1 associated protein 1): DNA methyltransferase 1-associated protein 1
- EP400 (E1A binding protein p400): E1A-binding protein p400
- EPC1 (enhancer of polycomb 1): Enhancer of polycomb homolog 1
- EPC2 (enhancer of polycomb 2): Enhancer of polycomb homolog 2
- ING3 (inhibitor of growth family member 3): Inhibitor of growth protein 3
- KAT5 (lysine acetyltransferase 5): Histone acetyltransferase KAT5
- MEAF6 (MYST/Esa1 associated factor 6): Chromatin modification-related protein MEAF6
- MORF4L1 (mortality factor 4 like 1): Mortality factor 4-like protein 1
- MRGBP (MRG domain binding protein): MRG/MORF4L-binding protein
- RUVBL1 (RuvB like AAA ATPase 1): RuvB-like 1
- RUVBL2 (RuvB like AAA ATPase 2): RuvB-like 2
- TRRAP (transformation/transcription domain associated protein): Transformation/transcription domain-associated protein
- YEATS4 (YEATS domain containing 4): YEATS domain-containing protein 4

Functions: DNA binding; histone acetyltransferase activity; nucleus; DNA topological change; DNA repair; DNA damage response; chromosome organization
